(Gal)3 (GlcNAc)5 (LFuc)1 (Man)3 (Neu5Ac)2 (Asn)1
KEGG glycan G10978

[Properties]
* Mass: 2717.5 (Asn)
* Composition: (Gal)3 (GlcNAc)5 (LFuc)1 (Man)3 (Neu5Ac)2 (Asn)1

[Cross-references]
* CCSD
* GlyTouCan: G16529MG
* JCGGDB: JCGG-STR029346
